Organism: Mus musculus
Source: miRTarBase
Content: experimentally tested microRNA to target interactions; genes are those of the organism named

Weak evidence from HITS-CLIP聽, PMID 24038734 (1):
Tmem127

microRNA: hsa-miR-1972
